Kyanoviridae DNA polymerase
KEGG ortholog K26654
Symbol: pol

Functional classification:
* KEGG Orthology (KO) > Not Included in Pathway or Brite > Unclassified: genetic information processing > Viral proteins
